CUX2 (cut-like homeobox 2)
Signalling relations curated in SPIKE. Organism: Homo sapiens.

Upstream: CREB1 activates (+) CUX2 by transcription regulation [Sherman 2010, PMID 20864035]